Jak2 (MGI:MGI:96629)
Organism: Mus musculus
Type: Gene Ontology causal activity model

Annotated activities:
- Jak2 has interleukin-12 receptor binding; input Il12rb2 [physical interaction: PMID 11489994]
- Jak2 acts causally upstream of or within cell surface receptor signaling pathway via JAK-STAT [direct assay: PMID 12147240]
- Jak2 acts causally upstream of or within extrinsic apoptotic signaling pathway (occurs in macrophage) [direct assay: PMID 12426001]
- Jak2 acts causally upstream of or within cell differentiation [mutant phenotype: PMID 11821424]
- Jak2 acts causally upstream of or within positive regulation of SMAD protein signal transduction [sequence orthology: PMID 28334068]
- Jak2 acts causally upstream of or within mammary gland epithelium development (results in development of mammary gland epithelium) [mutant phenotype: PMID 12040017]
- Jak2 acts causally upstream of or within enzyme-linked receptor protein signaling pathway (occurs in T cell) [direct assay: PMID 8022486]
- Jak2 acts causally upstream of or within cytokine-mediated signaling pathway [author statement supported by traceable reference: PMID 12147240]
- Jak2 acts causally upstream of or within intracellular signal transduction (occurs in T cell) [direct assay: PMID 8022486]
- Jak2 acts causally upstream of or within cellular response to interleukin-3 [direct assay: PMID 8378315]
- Jak2 acts causally upstream of or within symbiont-induced defense-related programmed cell death [direct assay: PMID 12426001]
- Jak2 acts causally upstream of or within peptidyl-tyrosine phosphorylation [direct assay: PMID 10872802]
- Jak2 acts causally upstream of or within response to antibiotic [sequence orthology: PMID 16280321]
- Jak2 acts causally upstream of or within negative regulation of cell population proliferation [mutant phenotype: PMID 11821424]
- Jak2 acts causally upstream of or within positive regulation of apoptotic signaling pathway [mutant phenotype: PMID 15012602]
- Jak2 acts causally upstream of or within negative regulation of apoptotic process [direct assay: PMID 12147240]
- Jak2 acts causally upstream of or within tyrosine phosphorylation of STAT protein [direct assay: PMID 12388746]
- Jak2 acts causally upstream of or within cellular response to lipopolysaccharide [direct assay: PMID 21606371]
- Jak2 acts causally upstream of or within cellular response to dexamethasone stimulus [direct assay: PMID 21606371]
- Jak2 acts causally upstream of or within positive regulation of transcription by RNA polymerase II (input Il7; input Il7r) [genetic interaction: PMID 20530874]
- Jak2 acts causally upstream of or within myeloid cell differentiation (results in acquisition of features of proerythroblast) [mutant phenotype: PMID 15354294]
- Jak2 acts causally upstream of or within negative regulation of DNA binding [direct assay: PMID 12388746]
- Jak2 has protein binding; input Sh2b2 [physical interaction: PMID 10872802]
- Jak2 has protein binding; input Ptpn6 [physical interaction: PMID 8943354]
- Jak2 has protein tyrosine kinase activity [direct assay: PMID 12147240]
Other statements:
- Jak2 (located in caveola (part of mammary gland)) [direct assay: PMID 12388746]
- Jak2 (located in cytoplasm) [author statement supported by traceable reference: PMID 12147240]
- Jak2 (located in membrane raft (part of mammary gland)) [direct assay: PMID 12388746]